cg2942 regulon
Corynebacterium glutamicum ATCC 13032, Abasy Atlas

Activated targets (1):
- cg2941, LysE type translocator: weak evidence
